Mycotoxin biosynthesis in Scedosporium apiospermum (Pseudallescheria apiosperma)

Class: Mycotoxin biosynthesis

Member: Thioredoxin reductase BoyT, gene BoyT, UniProt A0A084GDU5, EC 1.8.1.-
  Cofactors: FAD
  Function: Thioredoxin reductase; part of the gene cluster that mediates the biosynthesis of boydines, compounds showing antibacterial activity and that might play an important role in fungal cells to cope with oxygen radicals (PubMed:41652265). Within the pathway, BoyT might catalyze dithiol oxidation to form a disulfide bond between positions 2 and 20, in place of the methylations by BoyM, leading to a branched pathway towards the production of acetylaranotin (Probable). The boydines biosynthesis begins with the non-ribosomal peptide synthetase (NRPS) BoyP which is responsible the formation of the cyclo-(Phe-Phe) core of boydines from the condensation of 2 phenylalanine residues. The cytochrome P450 monooxygenase BoyC then catalyzes the conversion of cyclo-(Phe-Phe) into cyclo-(2,20-dihydroxy-Phe-Phe). After formation of cyclo-(2,20-dihydroxy-Phe-Phe), sulfur is incorporated at the hydroxyl positions 2 and 20 by conjugation with glutathione by the glutathione S-transferase BoyG, followed by its stepwise degradation to the thiol by the aminotranferases BoyI, BoyJ and BoyK. Methylation at the SH groups by the methyltransferase BoyM then yields cyclo-(2,20-dimethylthio-Phe-Phe). Cytochrome P450 monooxygenase BoyF then converts cyclo-(2,20-dimethylthio-Phe-Phe) into phomazine B and phomazine B into boydine A, respectively. The acetyltransferase BoyH then transfers the unsaturated and branched alkyl chain [2R,3S,4S,E]-3-hydroxy-2,4,6-trimethyl-5-oxooct-6-enoic acid produced by the PKS BoyR onto boyidine A to yield boydine B. The conversion of aromatic rings to oxepine rings to further convert boydine B into boydine C might be ensured by the cytochrome P450 monooxygenase BoyY that is not localized in the cluster (Probable).
  Evidence for the pathway: by similarity
